Organism: Helicobacter acinonychis (strain Sheeba)

Sub-pathway: malonyl-CoA from acetyl-CoA
Step 1 of 1: Acetyl-coenzyme A carboxylase carboxyl transferase subunit alpha, gene accA (Hac_0778), UniProt Q17XQ8, EC 2.1.3.15
  N(6)-carboxybiotinyl-L-lysyl-[protein] + acetyl-CoA = N(6)-biotinyl-L-lysyl-[protein] + malonyl-CoA [RHEA:54728]
  Location: Cytoplasm
  Function: Component of the acetyl coenzyme A carboxylase (ACC) complex. First, biotin carboxylase catalyzes the carboxylation of biotin on its carrier protein (BCCP) and then the CO(2) group is transferred by the carboxyltransferase to acetyl-CoA to form malonyl-CoA.
  Evidence for the pathway: by sequence model

Pathway: malonyl-CoA biosynthesis (lipid metabolism) in Helicobacter acinonychis (strain Sheeba).
